Caption: Potential functional effects of T2R activation in bone. Osteoblast formation and osteoclastogenesis can be modulated through the PLC/IP3 signaling pathway, which leads to the release of calcium stored in the ER. T2R activation inhibits pro-inflammatory activity in the immune cells that migrate to inflammatory sites.
Paper: Bitter Taste Receptor as a Therapeutic Target in Orthopaedic Disorders. Weyland Cheng, et al. Drug Des Devel Ther. 2021;15:895-903. PMC7926036, F1
Pathway figure: Functional effects of T2R activation in bone
